MNXR202764: reaction in the MetaNetX namespace

Reaction: N-(1-deoxy-beta-D-fructopyranos-1-yl)glycine + O2 + H2O = (1-deoxy-D-fructos-1-yl)amine + glyoxylate + H2O2
Mass and charge balanced.
Compounds:
- N-(1-deoxy-beta-D-fructopyranos-1-yl)glycine (MNXM1409456; chebi:228140), C8H15NO7, charge 0, SMILES O=C([O-])C[NH2+]C[C@@]1(O)OC[C@@H](O)[C@@H](O)[C@@H]1O
- O2 (MNXM735438; chebi:15379), O2, charge 0, SMILES O=O
- H2O (WATER; mnx:WATER), H2O, charge 0, SMILES [H]O[H]
- (1-deoxy-D-fructos-1-yl)amine (MNXM1409476; chebi:228165), C6H14NO5, charge 1, SMILES [NH3+]CC(=O)[C@@H](O)[C@H](O)[C@H](O)CO
- glyoxylate (MNXM69; chebi:36655), C2HO3, charge -1, SMILES O=CC(=O)[O-]
- H2O2 (MNXM732620; chebi:16240), H2O2, charge 0, SMILES [H]OO[H]

The same reaction in each source database:
- Rhea 77887: N-(1-deoxy-beta-D-fructopyranos-1-yl)glycine + O2 + H2O = (1-deoxy-D-fructos-1-yl)amine + glyoxylate + H2O2
